Possible Homo sapiens genes, matched automatically to the figure's text: HGF, CTNNB1, PLG

Paper: PMC2645343
Pathway figure: Drug development against metastasis-related genes and their pathways: A rationale for cancer therapy
